Reaction: Benzo[a]pyrene-cis-7,8-dihydrodiol + Oxygen <=> cis-4-(7-Hydroxtpyren-8-yl)-2-oxobut-3-enoate
KEGG reaction R09182

## Equation
Benzo[a]pyrene-cis-7,8-dihydrodiol + Oxygen <=> cis-4-(7-Hydroxtpyren-8-yl)-2-oxobut-3-enoate

## Compounds
Oxygen (C00007, O2)
cis-4-(7-Hydroxtpyren-8-yl)-2-oxobut-3-enoate (C18271, C20H12O4)
Benzo[a]pyrene-cis-7,8-dihydrodiol (C18275, C20H14O2)

## Substrate-product pairs
cis-4-(7-Hydroxtpyren-8-yl)-2-oxobut-3-enoate / Benzo[a]pyrene-cis-7,8-dihydrodiol (RC03015)

## Pathways
Polycyclic aromatic hydrocarbon degradation (map00624)
Microbial metabolism in diverse environments (map01120)

## Comment
unclear reaction
